EIF5
Type: protein
Organism: Homo sapiens
Identifier: P55010
Protein name: Eukaryotic translation initiation factor 5

Curated causal relations that act on it:
- CSNK2A1 (Casein kinase II subunit alpha) up-regulates EIF5 by phosphorylation at Ser390 (KEAEEESsGGEEEDE), Ser389 (LKEAEEEsSGGEEED).
  Evidence (PMID 16227438; Homo sapiens): We find that eif5 is associated with ck2 when the kinase activity is at the highest level in vivo, and is phosphorylated at ser389 and ser390 by ck2.
  Evidence (PMID 18649047; Homo sapiens): We find that eif5 is associated with ck2 when the kinase activity is at the highest level in vivo, and is phosphorylated at ser389 and ser390 by ck2.
- CSNK2A1 (Casein kinase II subunit alpha) up-regulates the activity of EIF5 by phosphorylation at Ser174 (DKENGSVsSSETPPP).
  Evidence (PMID 11861906; Homo sapiens): Mass spectrometric analysis of maximally in vitro phosphorylated eIF5 localized the major phosphorylation sites at Ser-387 and Ser-388 near the C-terminus of eIF5. These serine residues are embedded within a cluster of acidic amino acid residues and account for nearly 90% of the total in vitro eIF5 phosphorylation. A minor phosphorylation site at Ser-174 was also observed.   The results suggest that phosphorylation of eIF5 may have a role in stimulating the rate of eIF5-promoted GTP hydrolysis.
- CSNK2B (Casein kinase II subunit beta) up-regulates the activity of EIF5 by phosphorylation at Ser390 (KEAEEESsGGEEEDE), Ser174 (DKENGSVsSSETPPP), Ser389 (LKEAEEEsSGGEEED).
  Evidence (PMID 11861906; Homo sapiens, U2-OS cell): Mass spectrometric analysis of maximally in vitro phosphorylated eIF5 localized the major phosphorylation sites at Ser-387 and Ser-388 near the C-terminus of eIF5. These serine residues are embedded within a cluster of acidic amino acid residues and account for nearly 90% of the total in vitro eIF5 phosphorylation. A minor phosphorylation site at Ser-174 was also observed.   The results suggest that phosphorylation of eIF5 may have a role in stimulating the rate of eIF5-promoted GTP hydrolysis.
- EIF3_complex (complex: EIF3F, EIF3D, EIF3H, EIF3G, EIF3J, EIF3B, EIF3E, EIF3I, EIF3A, EIF3M, EIF3C, EIF3K, EIF3L) up-regulates the activity of EIF5 by stabilization.
  Evidence (PMID 17581632; Homo sapiens): EIF3 plays many functions in initiation complex formation. It interacts with eIF1, eIF5, eIF4B and eIF4G, and the direct interaction between eIF3 and eIF4G may serve as a bridge between the 40S ribosomal subunit and eIF4F-bound mRNA (Hershey and Merrick, 2000). eIF3 stabilizes the binding of the eIF2-GTP-Met-tRNAiMet ternary complex to the 40S subunit